ME-143
Homo sapiens, Comparative Toxicogenomics Database, MeSH C000592139

ME-143 results in increased degradation of protein:
- NDUFA9 (PMID 25973307)

Effects on cell and tissue processes:
- ME-143 results in decreased mitochondrial electron transport, NADH to ubiquinone, in HEK293 Cells, Mitochondria (PMID 25973307)
- ME-143 results in decreased regulation of mitochondrial membrane permeability, in HEK293 Cells, Mitochondrial Membranes (PMID 25973307)
